NikR - Desulfuromonadales
Desulfuromonadales, RegPrecise 3

Biological process: Nickel homeostasis
Effector: Nickel ion, (Ni2+)
Regulator family: NikR
Regulator type: Transcription factor
Regulation mode: repressor
Genomes: Geobacter uraniumreducens Rf4 (4 genes); Geobacter sulfurreducens PCA (3 genes); Geobacter metallireducens GS-15 (3 genes); Pelobacter propionicus DSM 2379 (3 genes); Geobacter lovleyi SZ (3 genes); Geobacter sp. M21 (3 genes)
Most common sites: GTGTTAC-(13)-GTGCTAC, GTGCTAC-(13)-GTGTTAC, GTGTTAC-(14)-GTGACAC, GTGTTAC-(13)-GTAACAC, ATGCTAC-(13)-GTGACAC, GTGCTAC-(13)-GTGGCAC

Regulated gene orthologs, most conserved first:
- nikMN (Substrate-specific component NikM of nickel ECF transporter / Additional substrate-specific component NikN of nickel ECF transporter): 6 of 6 genomes (Gura_2762, GSU1279, Gmet_2441, Ppro_1805, Glov_2769, GM21_2002)
- nikQ (Transmembrane component NikQ of energizing module of nickel ECF transporter): 6 of 6 genomes (Gura_2761, GSU1280, Gmet_2440, Ppro_1806, Glov_2768, GM21_2003)
- nikO (ATPase component NikO of energizing module of nickel ECF transporter): 6 of 6 genomes (Gura_2760, GSU1281, Gmet_2439, Ppro_1807, Glov_2767, GM21_2004)
